Organism: Gallus gallus

Steps in order:

(1) Generation of a DNA double strand break
Inputs: DNA
Outputs: 3' ends of DNA double strand break
Takes place in: nucleoplasm
Various DNA damage conditions generate DNA double-strand breaks with accessible 3' ends (Muid et al. 2012).
Followed by: step 2
Leads on, in another pathway, to: Binding of RPA heterotrimer to 3' double stranded DNA break; Association of MRE11 and NBS1 leads to nuclear localization of MRN complex

(2) Activation and association of ATM kinase at the DNA damage sites
Inputs: Dimeric ATM
Outputs: 2 Activated-ATM kinase
Takes place in: nucleoplasm
Positive regulators: NBS, Nijmegen breakage syndrome protein 1 homolog (NBN) | MRE11-RAD50-NBS1 complex
ATM, a serine-threonine kinase, belongs to a large family with phosphatiylinositol kinase domains at their extreme C termini. DNA double strand breaks induced by IR and other cellular insults induce ATM phosphorylation. Chicken DT 40 cells are p53-null and serve as an excellent tool to reveal p53-independent functions of ATM during cell cycle checkpoint signaling and during DNA repair. In a corresponding human reaction, DNA damage activates ATM through intermolecular autophosphorylation (at Ser 1981) and dimer dissociation. However, in chicken ATM, this site is not conserved and some agents such as okadaic acid induce ATM autophosphorylation but fail to activate ATM kinase activity. The role of autophosphorylation in activation of the chicken ATM kinase is thus not completely understood. In vertebrate cells, ATM is directly activated by agents that modify free -SH groups, and induces a significant downstream response. ATM activation by DNA damage, on the other hand, requires NBS1 and a functional MRN-complex to be recruited to the DNA damage site. DNA damage-dependent activation leads to subsequent phosphorylation of ATM target proteins such as gamma-H2AX, NBS1, CHK1, CHK2, SMC1, etc.
Where:
  Dimeric ATM = complex of 2 ATM
  Activated-ATM kinase: with O-phospho-L-serine
  MRE11-RAD50-NBS1 complex = complex of NBS, Nijmegen breakage syndrome protein 1 homolog (NBN), MRE11-RAD50 complex
  MRE11-RAD50 complex = complex of RAD50, MRE11A
References, PMID: 10597300, 15635255, 16824197, 12556884
Followed by: ATM mediated phosphorylation of repair proteins
Leads on, in another pathway, to: Phosphorylation of H2AX at S139 by ATM at the site of DSB

Participating genes (sub-pathways included) (12): ATM, BRCA1, BRCA2, CABL, CHEK1, CHEK2, MRE11, NBN, PRKDC, RAD50, RAD51A, Unknown

Name of the pathway: ATM mediated response to DNA double-strand break
Reactome R-GGA-351442; GO: double-strand break repair via homologous recombination (GO:0000724)

Parent pathway: Homologous recombination repair of replication-independent double-strand breaks
Contains the pathways:
- ATM mediated phosphorylation of repair proteins

Detection of DNA double-strand breaks involves sensor proteins that become activated, setting off signaling cascades. This signaling leads to the recruitment of repair proteins and repair of the damaged DNA. ATM is one of the primary candidate sensors in double-strand break repair.